ErbB2/ErbB3 signaling events (part 1 of 2)
Source: NCI Pathway Interaction Database, through Pathway Commons. Organism: Homo sapiens.
Genes (84): ABI1, ABI2, ADAP1, AKT1, AKT2, AKT3, APC, ARAP3, ARF6, ARHGEF4, BAD, BRK1, BTK, CALM1, CALM2, CALM3, CAMK2A, CDC42, CHRNA1, CHRNE, CSNK1A1, CYFIP2, CYTH1, CYTH2, CYTH3, DOCK7, DOK1, EPS8, ERBB2, ERBB3, FKBP1A, FOS, GAB1, GRB2, GSN, HRAS, ITK, JAK2, JUN, KRAS, MAP2K1, MAP2K2, MAPK1, MAPK10, MAPK3, MAPK8, MAPK9, MTOR, NCKAP1, NF2, NFATC2, NFATC3, NFATC4, NOS3, NRAS, NRG1, NRG2, PDPK1, PIK3CA, PIK3CB, PIK3R1, PPP3CB, PRKACA, PRKCA, PRKCB, PRKCD, PRKCG, PRRT2, PTK2, PTK2B, PTPN11, RAC1, RAF1, RASGRP2, RNF41, SGK1, SHC1, SOS1, SPHK1, STAT3, USP8, VAV2, WASF1, WASF2
Small molecules (4): 3',5'-cyclic AMP; Ca ++; Ceramide; GTP
These relations were computed from reaction records, so a cited paper may support only one of the underlying steps.

Binary relations derived from the pathway's reactions:
Ceramide affects MAPK10, MAPK9 [PMID 8878481, 9362518, 10318845, 10748139, 11279271, 11389443 and 19 more]; MAPK8 [PMID 8702918, 8878481, 9362518, 10318845, 10748139, 10962008 and 21 more].
Ca ++ affects PPP3CB [PMID 19179536].
GTP affects MAPK10 [PMID 8878481, 9362518, 10318845, 10748139, 11279271, 11389443 and 19 more]; MAPK8 [PMID 7600581, 7600582, 7652575, 8805275, 8878481, 8910292 and 43 more]; MAPK9 [PMID 8878481, 9362518, 10318845, 10748139, 11279271, 11389443 and 20 more]; MTOR [PMID 10843732, 11352916, 12820960, 12869586, 14653992, 17277771 and 8 more]; RAF1 [PMID 1386920, 1639773, 1708096, 1990291, 1996324, 7758431 and 48 more].
3',5'-cyclic AMP affects PRKACA [PMID 17369818, 18784251, 18799465].
AKT1 changes the state of BAD [PMID 9346240, 9381178, 9580112, 9636168, 9651683, 10082559 and 121 more]; MTOR [PMID 1614535, 10499523, 10567225, 10843732, 10910062, 11352916 and 154 more].
CALM1 changes the state of PRKACA [PMID 1677768, 2001286, 2114169, 3104109, 6285339, 6328915 and 25 more].
Each of CALM2, CALM3 changes the state of PRKACA [PMID 6285339, 12724328, 17369818, 18784251, 18799465].
CDC42 changes the state of MTOR [PMID 10843732, 14653992, 19097998, 19474313].
DOCK7 changes the state of CDC42 [PMID 7479768, 7721814, 7753201, 8643598, 8810315, 8994827 and 84 more]; RAC1 [PMID 7479768, 7721814, 7753201, 8643598, 8810315, 8990121 and 111 more].
DOK1 changes the state of RAF1 [PMID 10531446].
ERBB2 changes the state of CALM1, CALM2, CALM3 [PMID 1313429, 1708307, 3919143, 7683662, 7750573, 8125934 and 36 more]; CAMK2A [PMID 1313429, 1708307, 3919143, 7683662, 7750573, 8125934 and 37 more]; CSNK1A1, NFATC3 [PMID 1313429, 1708307, 3919143, 7683662, 7750573, 8125934 and 34 more]; FKBP1A [PMID 1313429, 1708307, 1715244, 3919143, 7683662, 7750573 and 34 more]; HRAS [PMID 1371879, 1377053, 1569084, 1604323, 1721591, 1898771 and 122 more]; JAK2 [PMID 11940572]; KRAS, NRAS [PMID 1371879, 1377053, 1569084, 1604323, 1721591, 1898771 and 110 more]; MAP2K1 [PMID 18799465]; MAPK1, MAPK3 [PMID 1313429, 1330321, 1708307, 3919143, 7683662, 7750573 and 108 more]; NFATC2 [PMID 1313429, 1708307, 3919143, 7683662, 7750573, 8125934 and 37 more]; NOS3 [PMID 1313429, 1708307, 3919143, 7683662, 7750573, 8125934 and 34 more]; PIK3CA, PIK3CB, PIK3R1 [PMID 8617750, 9135143, 9677338, 10353604, 10722704, 10867024 and 11 more]; PPP3CB [PMID 1313429, 1708307, 3919143, 7683662, 7750573, 8125934 and 33 more]; PRKACA [PMID 17998937]; PRKCA [PMID 1313429, 1708307, 3919143, 7683662, 7750573, 8125934 and 42 more]; PRKCB [PMID 1313429, 1708307, 3919143, 7683662, 7750573, 8125934 and 37 more]; PRKCD [PMID 1313429, 1708307, 3919143, 7683662, 7750573, 8125934 and 35 more]; PRKCG [PMID 1313429, 1708307, 3919143, 7683662, 7750573, 8125934 and 34 more]; PRRT2 [PMID 1313429, 1708307, 3919143, 7683662, 7750573, 8125934 and 34 more]; PTK2B [PMID 1313429, 1708307, 3919143, 7683662, 7750573, 8125934 and 35 more]; PTK2 [PMID 1313429, 1708307, 3919143, 7683662, 7750573, 8125934 and 35 more]; RASGRP2 [PMID 1313429, 1708307, 3919143, 7683662, 7750573, 8125934 and 35 more]; SPHK1 [PMID 1313429, 1708307, 3919143, 7683662, 7750573, 8125934 and 34 more].
ERBB3 changes the state of CALM1, CALM2, CALM3 [PMID 1313429, 1708307, 3919143, 7683662, 7750573, 8125934 and 36 more]; CAMK2A [PMID 1313429, 1708307, 3919143, 7683662, 7750573, 8125934 and 37 more]; CSNK1A1, NFATC3 [PMID 1313429, 1708307, 3919143, 7683662, 7750573, 8125934 and 34 more]; FKBP1A [PMID 1313429, 1708307, 1715244, 3919143, 7683662, 7750573 and 34 more]; HRAS, KRAS, NRAS [PMID 1371879, 1377053, 1569084, 1604323, 1721591, 1898771 and 110 more]; JAK2 [PMID 11940572]; MAP2K1 [PMID 18799465]; MAPK1, MAPK3 [PMID 1313429, 1330321, 1708307, 3919143, 7683662, 7750573 and 106 more]; NFATC2 [PMID 1313429, 1708307, 3919143, 7683662, 7750573, 8125934 and 37 more]; NOS3 [PMID 1313429, 1708307, 3919143, 7683662, 7750573, 8125934 and 34 more]; PIK3CA, PIK3CB, PIK3R1 [PMID 8617750, 9135143, 9677338, 10353604, 10722704, 10867024 and 11 more]; PPP3CB [PMID 1313429, 1708307, 3919143, 7683662, 7750573, 8125934 and 33 more]; PRKACA [PMID 17998937]; PRKCA [PMID 1313429, 1708307, 3919143, 7683662, 7750573, 8125934 and 42 more]; PRKCB [PMID 1313429, 1708307, 3919143, 7683662, 7750573, 8125934 and 37 more]; PRKCD [PMID 1313429, 1708307, 3919143, 7683662, 7750573, 8125934 and 35 more]; PRKCG [PMID 1313429, 1708307, 3919143, 7683662, 7750573, 8125934 and 34 more]; PRRT2 [PMID 1313429, 1708307, 3919143, 7683662, 7750573, 8125934 and 34 more]; PTK2B [PMID 1313429, 1708307, 3919143, 7683662, 7750573, 8125934 and 35 more]; PTK2 [PMID 1313429, 1708307, 3919143, 7683662, 7750573, 8125934 and 34 more]; RASGRP2 [PMID 1313429, 1708307, 3919143, 7683662, 7750573, 8125934 and 35 more]; SPHK1 [PMID 1313429, 1708307, 3919143, 7683662, 7750573, 8125934 and 34 more].
GAB1 changes the state of ABI1 [PMID 1374684, 1381348, 1652056, 2466336, 2833705, 7543144 and 163 more]; ABI2, WASF1 [PMID 1374684, 1381348, 1652056, 2466336, 2833705, 7543144 and 151 more]; ADAP1 [PMID 1652056, 7982920, 8052307, 9029085, 9307042, 9593664 and 24 more]; AKT1 [PMID 1374684, 1381348, 1652056, 2466336, 2833705, 7543144 and 193 more]; AKT2 [PMID 1374684, 1381348, 1652056, 2466336, 2833705, 7543144 and 149 more]; AKT3 [PMID 1374684, 1381348, 1652056, 2466336, 2833705, 7543144 and 144 more]; APC, ARHGEF4 [PMID 1652056, 7982920, 8052307, 9029085, 9307042, 9593664 and 24 more]; ARAP3 [PMID 1652056, 7982920, 8052307, 9029085, 9307042, 9593664 and 24 more]; ARF6 [PMID 1652056, 7982920, 8052307, 9029085, 9307042, 9593664 and 27 more]; BRK1, CYFIP2, NCKAP1, WASF2 [PMID 1374684, 1381348, 1652056, 2466336, 2833705, 7543144 and 159 more]; BTK [PMID 1374684, 1381348, 1652056, 2466336, 2833705, 7543144 and 159 more]; CYTH1 [PMID 1652056, 7982920, 8052307, 9029085, 9072969, 9307042 and 25 more]; CYTH2 [PMID 1652056, 7982920, 8052307, 9029085, 9072969, 9307042 and 27 more]; CYTH3 [PMID 1652056, 7982920, 8052307, 9029085, 9072969, 9307042 and 28 more]; DOK1 [PMID 1652056, 7982920, 8052307, 9029085, 9307042, 9593664 and 25 more]; EPS8 [PMID 1652056, 7982920, 8052307, 9029085, 9307042, 9593664 and 29 more]; GSN [PMID 1652056, 7982920, 8052307, 8744948, 9029085, 9307042 and 24 more]; HRAS [PMID 1549362, 1652056, 2116237, 2121370, 2833817, 7637787 and 55 more]; ITK [PMID 1374684, 1381348, 1652056, 2466336, 2833705, 7543144 and 147 more]; MTOR [PMID 1652056, 7982920, 8052307, 9029085, 9307042, 9593664 and 27 more]; PDPK1 [PMID 1374684, 1381348, 1652056, 2466336, 2833705, 7543144 and 147 more]; PIK3CA [PMID 1375946, 1381348, 1652056, 1718989, 7499247, 7513258 and 70 more]; RAC1 [PMID 1374684, 1381348, 1652056, 2466336, 2833705, 7479768 and 354 more]; SGK1 [PMID 1652056, 7982920, 8052307, 9029085, 9307042, 9593664 and 25 more]; SOS1 [PMID 1374684, 1381348, 1652056, 2466336, 2833705, 7543144 and 167 more]; VAV2 [PMID 1374684, 1381348, 1652056, 2466336, 2833705, 7543144 and 155 more].
GRB2 changes the state of ABI1 [PMID 1372019, 1374684, 1381348, 1652056, 2466336, 2833705 and 168 more]; ABI2, WASF1 [PMID 1372019, 1374684, 1381348, 1652056, 2466336, 2833705 and 156 more]; ADAP1 [PMID 1652056, 7982920, 8052307, 9029085, 9307042, 9593664 and 24 more]; AKT1 [PMID 1372019, 1374684, 1381348, 1652056, 2466336, 2833705 and 198 more]; AKT2 [PMID 1372019, 1374684, 1381348, 1652056, 2466336, 2833705 and 154 more]; AKT3 [PMID 1372019, 1374684, 1381348, 1652056, 2466336, 2833705 and 149 more]; APC, ARHGEF4 [PMID 1652056, 7982920, 8052307, 9029085, 9307042, 9593664 and 24 more]; ARAP3 [PMID 1652056, 7982920, 8052307, 9029085, 9307042, 9593664 and 24 more]; ARF6 [PMID 1652056, 7982920, 8052307, 9029085, 9307042, 9593664 and 27 more]; BRK1, CYFIP2, NCKAP1, WASF2 [PMID 1372019, 1374684, 1381348, 1652056, 2466336, 2833705 and 164 more]; BTK [PMID 1372019, 1374684, 1381348, 1652056, 2466336, 2833705 and 157 more]; CYTH1 [PMID 1652056, 7982920, 8052307, 9029085, 9072969, 9307042 and 25 more]; CYTH2 [PMID 1652056, 7982920, 8052307, 9029085, 9072969, 9307042 and 27 more]; CYTH3 [PMID 1652056, 7982920, 8052307, 9029085, 9072969, 9307042 and 28 more]; DOK1 [PMID 1652056, 7982920, 8052307, 9029085, 9307042, 9593664 and 26 more]; EPS8, SOS1 [PMID 1652056, 7982920, 8052307, 9029085, 9307042, 9593664 and 29 more]; GAB1 [PMID 1652056, 7982920, 8052307, 9029085, 9307042, 9593664 and 33 more]; GSN [PMID 1652056, 7982920, 8052307, 8744948, 9029085, 9307042 and 24 more]; HRAS [PMID 1371879, 1377053, 1379346, 1460037, 1532814, 1549362 and 247 more]; ITK [PMID 1652056, 7518558, 7982920, 8052307, 8629002, 8630736 and 29 more]; KRAS [PMID 1371879, 1377053, 1460037, 1532814, 1569084, 1604323 and 143 more]; MTOR [PMID 1614535, 1652056, 7982920, 8052307, 9029085, 9307042 and 30 more]; NRAS [PMID 1371879, 1377053, 1379346, 1460037, 1532814, 1569084 and 142 more]; PDPK1 [PMID 1372019, 1374684, 1381348, 1652056, 2466336, 2833705 and 151 more]; PIK3CA [PMID 1375946, 1381348, 1652056, 1718989, 7499247, 7513258 and 62 more]; RAC1 [PMID 1372019, 1374684, 1381348, 1652056, 2466336, 2833705 and 328 more]; SGK1 [PMID 1652056, 7982920, 8052307, 9029085, 9307042, 9593664 and 25 more]; VAV2 [PMID 1372019, 1374684, 1381348, 1652056, 2466336, 2833705 and 150 more].
HRAS changes the state of ABI1 [PMID 1652056, 7982920, 8052307, 9029085, 9307042, 9593664 and 38 more]; ABI2, WASF1 [PMID 1652056, 7982920, 8052307, 9029085, 9307042, 9593664 and 25 more]; ADAP1 [PMID 1652056, 7982920, 8052307, 9029085, 9307042, 9593664 and 24 more]; AKT1 [PMID 1652056, 7637810, 7982920, 8052307, 8524413, 8617294 and 63 more]; AKT2, AKT3 [PMID 1652056, 7982920, 8052307, 9029085, 9307042, 9512493 and 24 more]; APC, ARHGEF4 [PMID 1652056, 7982920, 8052307, 9029085, 9307042, 9593664 and 24 more]; ARAP3 [PMID 1652056, 7982920, 8052307, 9029085, 9307042, 9593664 and 24 more]; ARF6 [PMID 1652056, 7982920, 8052307, 9029085, 9307042, 9593664 and 27 more]; BRK1, CYFIP2, NCKAP1 [PMID 1652056, 7982920, 8052307, 9029085, 9307042, 9593664 and 35 more]; BTK, ITK [PMID 1652056, 7982920, 8052307, 9029085, 9307042, 9326591 and 24 more]; CYTH1 [PMID 1652056, 7982920, 8052307, 9029085, 9072969, 9307042 and 25 more]; CYTH2 [PMID 1652056, 7982920, 8052307, 9029085, 9072969, 9307042 and 27 more]; CYTH3 [PMID 1652056, 7982920, 8052307, 9029085, 9072969, 9307042 and 28 more]; DOK1 [PMID 1652056, 7982920, 8052307, 9029085, 9307042, 9593664 and 25 more]; EPS8, SOS1 [PMID 1652056, 7982920, 8052307, 9029085, 9307042, 9593664 and 29 more]; GAB1 [PMID 1652056, 7982920, 8052307, 9029085, 9307042, 9593664 and 28 more]; GSN [PMID 1652056, 7982920, 8052307, 8744948, 9029085, 9307042 and 24 more]; MTOR [PMID 1652056, 7982920, 8052307, 9029085, 9307042, 9593664 and 27 more]; PDPK1 [PMID 1652056, 7982920, 8052307, 9029085, 9307042, 9593664 and 25 more]; PIK3CA [PMID 1375946, 1381348, 1652056, 1718989, 7499247, 7513258 and 55 more]; RAC1 [PMID 1652056, 7627555, 7982920, 8052307, 9029085, 9307042 and 67 more]; RAF1 [PMID 1386920, 1639773, 1708096, 1990291, 1996324, 7758431 and 49 more]; SGK1 [PMID 1652056, 7982920, 8052307, 9029085, 9307042, 9593664 and 25 more]; VAV2 [PMID 1652056, 7982920, 8052307, 9029085, 9307042, 9438848 and 25 more]; WASF2 [PMID 1652056, 7982920, 8052307, 9029085, 9307042, 9593664 and 34 more].
JAK2 changes the state of HRAS, NRAS [PMID 1371879, 1377053, 1569084, 1604323, 1721591, 1898771 and 152 more]; KRAS [PMID 1371879, 1377053, 1569084, 1604323, 1721591, 1898771 and 156 more]; PPP3CB [PMID 1883394, 8125934, 9846481, 10677043, 11287959, 11972023 and 11 more]; STAT3 [PMID 7510216, 7512451, 7521688, 7574495, 7722452, 8140422 and 466 more].
KRAS changes the state of ABI1 [PMID 1652056, 7982920, 8052307, 9029085, 9307042, 9593664 and 38 more]; ABI2, WASF1 [PMID 1652056, 7982920, 8052307, 9029085, 9307042, 9593664 and 25 more]; ADAP1 [PMID 1652056, 7982920, 8052307, 9029085, 9307042, 9593664 and 24 more]; AKT1 [PMID 1652056, 7637810, 7982920, 8052307, 8524413, 8617294 and 63 more]; AKT2, AKT3 [PMID 1652056, 7982920, 8052307, 9029085, 9307042, 9512493 and 24 more]; APC, ARHGEF4 [PMID 1652056, 7982920, 8052307, 9029085, 9307042, 9593664 and 24 more]; ARAP3 [PMID 1652056, 7982920, 8052307, 9029085, 9307042, 9593664 and 24 more]; ARF6 [PMID 1652056, 7982920, 8052307, 9029085, 9307042, 9593664 and 27 more]; BRK1, CYFIP2, NCKAP1 [PMID 1652056, 7982920, 8052307, 9029085, 9307042, 9593664 and 35 more]; BTK, ITK [PMID 1652056, 7982920, 8052307, 9029085, 9307042, 9326591 and 24 more]; CYTH1 [PMID 1652056, 7982920, 8052307, 9029085, 9072969, 9307042 and 25 more]; CYTH2 [PMID 1652056, 7982920, 8052307, 9029085, 9072969, 9307042 and 27 more]; CYTH3 [PMID 1652056, 7982920, 8052307, 9029085, 9072969, 9307042 and 28 more]; DOK1 [PMID 1652056, 7982920, 8052307, 9029085, 9307042, 9593664 and 25 more]; EPS8, SOS1 [PMID 1652056, 7982920, 8052307, 9029085, 9307042, 9593664 and 29 more]; GAB1 [PMID 1652056, 7982920, 8052307, 9029085, 9307042, 9593664 and 28 more]; GSN [PMID 1652056, 7982920, 8052307, 8744948, 9029085, 9307042 and 24 more]; HRAS [PMID 1549362, 1652056, 2116237, 2121370, 2833817, 7637787 and 55 more]; MTOR [PMID 1652056, 7982920, 8052307, 9029085, 9307042, 9593664 and 28 more]; PDPK1 [PMID 1652056, 7982920, 8052307, 9029085, 9307042, 9593664 and 25 more]; PIK3CA [PMID 1652056, 7982920, 8052307, 9029085, 9307042, 9593664 and 23 more]; RAC1 [PMID 1652056, 7627555, 7982920, 8052307, 9029085, 9307042 and 67 more]; RAF1 [PMID 1386920, 1639773, 1708096, 1990291, 1996324, 7758431 and 45 more]; SGK1 [PMID 1652056, 7982920, 8052307, 9029085, 9307042, 9593664 and 25 more]; VAV2 [PMID 1652056, 7982920, 8052307, 9029085, 9307042, 9438848 and 25 more]; WASF2 [PMID 1652056, 7982920, 8052307, 9029085, 9307042, 9593664 and 34 more].
MAP2K1 changes the state of MAPK1 [PMID 1330321, 1381507, 3287375, 7559390, 7651428, 7898932 and 983 more]; MAPK3 [PMID 1330321, 1381507, 1835084, 3287375, 7535768, 7559390 and 1109 more].
MAP2K2 changes the state of MAPK1 [PMID 1330321, 1381507, 3287375, 7559390, 7651428, 7898932 and 154 more]; MAPK3 [PMID 1330321, 1381507, 1835084, 3287375, 7535768, 7559390 and 1099 more].
Each of MAPK1, MAPK3 changes the state of JUN [PMID 1496019, 1922387, 7600582, 7737130, 7744008, 7992057 and 167 more].
MAPK10 changes the state of JUN [PMID 7600582, 7992057, 9184210, 9305638, 9315636, 9407028 and 28 more].
MAPK8 changes the state of JUN [PMID 1496019, 1922387, 7600582, 7652575, 7737130, 7744008 and 198 more].
MAPK9 changes the state of JUN [PMID 1496019, 1922387, 7486667, 7600582, 7737130, 7744008 and 178 more].
NRAS changes the state of ABI1 [PMID 1652056, 7982920, 8052307, 9029085, 9307042, 9593664 and 38 more]; ABI2, WASF1 [PMID 1652056, 7982920, 8052307, 9029085, 9307042, 9593664 and 25 more]; ADAP1 [PMID 1652056, 7982920, 8052307, 9029085, 9307042, 9593664 and 24 more]; AKT1 [PMID 1652056, 7637810, 7982920, 8052307, 8524413, 8617294 and 63 more]; AKT2, AKT3 [PMID 1652056, 7982920, 8052307, 9029085, 9307042, 9512493 and 24 more]; APC, ARHGEF4 [PMID 1652056, 7982920, 8052307, 9029085, 9307042, 9593664 and 24 more]; ARAP3 [PMID 1652056, 7982920, 8052307, 9029085, 9307042, 9593664 and 24 more]; ARF6 [PMID 1652056, 7982920, 8052307, 9029085, 9307042, 9593664 and 27 more]; BRK1, CYFIP2, NCKAP1 [PMID 1652056, 7982920, 8052307, 9029085, 9307042, 9593664 and 35 more]; BTK, ITK [PMID 1652056, 7982920, 8052307, 9029085, 9307042, 9326591 and 24 more]; CYTH1 [PMID 1652056, 7982920, 8052307, 9029085, 9072969, 9307042 and 25 more]; CYTH2 [PMID 1652056, 7982920, 8052307, 9029085, 9072969, 9307042 and 27 more]; CYTH3 [PMID 1652056, 7982920, 8052307, 9029085, 9072969, 9307042 and 28 more]; DOK1 [PMID 1652056, 7982920, 8052307, 9029085, 9307042, 9593664 and 25 more]; EPS8, SOS1 [PMID 1652056, 7982920, 8052307, 9029085, 9307042, 9593664 and 29 more]; GAB1 [PMID 1652056, 7982920, 8052307, 9029085, 9307042, 9593664 and 28 more]; GSN [PMID 1652056, 7982920, 8052307, 8744948, 9029085, 9307042 and 24 more]; HRAS [PMID 1549362, 1652056, 2116237, 2121370, 2833817, 7637787 and 55 more]; MTOR [PMID 1652056, 7982920, 8052307, 9029085, 9307042, 9593664 and 27 more]; PDPK1 [PMID 1652056, 7982920, 8052307, 9029085, 9307042, 9593664 and 25 more]; PIK3CA [PMID 1652056, 7982920, 8052307, 9029085, 9307042, 9593664 and 23 more]; RAC1 [PMID 1652056, 7627555, 7982920, 8052307, 9029085, 9307042 and 67 more]; RAF1 [PMID 1386920, 1639773, 1708096, 1990291, 1996324, 7758431 and 45 more]; SGK1 [PMID 1652056, 7982920, 8052307, 9029085, 9307042, 9593664 and 25 more]; VAV2 [PMID 1652056, 7982920, 8052307, 9029085, 9307042, 9438848 and 25 more]; WASF2 [PMID 1652056, 7982920, 8052307, 9029085, 9307042, 9593664 and 34 more].
NRG1 changes the state of CALM1, CALM2, CALM3 [PMID 1313429, 1708307, 3919143, 7683662, 7750573, 8125934 and 36 more]; CAMK2A [PMID 1313429, 1708307, 3919143, 7683662, 7750573, 8125934 and 40 more]; CSNK1A1, NFATC3 [PMID 1313429, 1708307, 3919143, 7683662, 7750573, 8125934 and 34 more]; FKBP1A [PMID 1313429, 1708307, 1715244, 3919143, 7683662, 7750573 and 34 more]; HRAS, KRAS, NRAS [PMID 1371879, 1377053, 1569084, 1604323, 1721591, 1898771 and 110 more]; JAK2 [PMID 11940572]; MAP2K1 [PMID 18799465]; MAPK1, MAPK3 [PMID 1313429, 1330321, 1708307, 3919143, 7683662, 7750573 and 107 more]; NFATC2 [PMID 1313429, 1708307, 3919143, 7683662, 7750573, 8125934 and 37 more]; NOS3 [PMID 1313429, 1708307, 3919143, 7683662, 7750573, 8125934 and 34 more]; PIK3CA, PIK3CB, PIK3R1 [PMID 8617750, 9135143, 9677338, 10353604, 10722704, 10867024 and 11 more]; PPP3CB [PMID 1313429, 1708307, 3919143, 7683662, 7750573, 8125934 and 33 more]; PRKACA [PMID 17998937]; PRKCA [PMID 1313429, 1708307, 3919143, 7683662, 7750573, 8125934 and 42 more]; PRKCB [PMID 1313429, 1708307, 3919143, 7683662, 7750573, 8125934 and 37 more]; PRKCD [PMID 1313429, 1708307, 3919143, 7683662, 7750573, 8125934 and 35 more]; PRKCG [PMID 1313429, 1708307, 3919143, 7683662, 7750573, 8125934 and 34 more]; PRRT2 [PMID 1313429, 1708307, 3919143, 7683662, 7750573, 8125934 and 34 more]; PTK2B [PMID 1313429, 1708307, 3919143, 7683662, 7750573, 8125934 and 35 more]; PTK2 [PMID 1313429, 1708307, 3919143, 7683662, 7750573, 8125934 and 34 more]; RASGRP2 [PMID 1313429, 1708307, 3919143, 7683662, 7750573, 8125934 and 35 more]; SPHK1 [PMID 1313429, 1708307, 3919143, 7683662, 7750573, 8125934 and 34 more].
NRG2 changes the state of PIK3CA, PIK3CB, PIK3R1 [PMID 8617750, 9135143, 10353604, 10722704, 10867024, 11136732 and 6 more].